Caption: DSB site, generated by CRISPR-Cas nuclease, undergoes end resection and generates 3′ overhangs. In the presence of ssDNA donor, the 3′ overhang anneals with the ssDNA donor and primes DNA synthesis, leading to complete or incomplete 1st strand synthesis. Complete 1st strand synthesis copies both the 3′-end edit (red line) and 5′-end edit (blue line). However, incomplete 1st strand synthesis only copies the 3′-end edit (red line). After 1st strand synthesis, the ssDNA donor is removed (or not removed) by helicase. The newly synthesized 1st strand anneals with homology sequences at the other end of the DSB site. If the ssDNA donor is removed, the DSB is repaired by gap filling and ligation. If the ssDNA donor is not removed, the annealing process generates a repair intermediate with a 5′ flap, which will be further repaired by flap excision, gap filling, and ligation, resulting in the retention of ssDNA donor at the target site. Whether SSTR results in the retention of ssDNA donor at the target site is still under debate. During incomplete 1st strand synthesis, the newly synthesized 1st strand searches the DSB site for microhomology sequences for hybridization, resulting in an imperfect repair without a 5′-end edit. The direction of the arrow represents the 5′ to 3′ direction. 3′-end edit, red line. 5′-end edit, blue line. Newly synthesized DNA, dashed line. SSTR, single-stranded templated repair. DSB, double-stranded break
Paper: Homology-based repair induced by CRISPR-Cas nucleases in mammalian embryo genome editing. Xiya Zhang, et al. Protein Cell. 2022 May;13(5):316-335. PMC9008090, F3
Pathway figure: Mechanisms underlying perfect repair and imperfect repair via the SSTR pathway
